Pathway figure: Differential microRNA expression tracks neoplastic progression in inflammatory bowel disease-associated colorectal cancer
Paper: Differential microRNA expression tracks neoplastic progression in inflammatory bowel disease-associated colorectal cancer. Ziad Kanaan, et al. Hum Mutat. ;33(3):551-560. PMC4410875, F3a
Text mining of the figure suggests these Homo sapiens genes: CTNNB1, MIR17, MIR15B, MIRLET7E, MIR122, KAT2B, RPE65, UVRAG, TP63, CKAP4, E2F1, UBE2L3, TP53, TP73, MIR372, MIR214, BCL2, CCNG1, CCNG2, CDKN1A, PTEN

Caption: (a). Differentially expressed microRNAs in relation to theTP53 pathway with permission from Ingenuity Pathway Analysis™, IPA 8.0, Redwood city, CA. (b).The tumorigenic effect of up-regulated miR-17 and let-7e on the TP53 pathway.
